Possible Homo sapiens genes, matched automatically to the figure's text: NHERF1, SGK1, SOS1, GRB2, FRS2, FGF23

Caption: FGF23/FGFR1c-αklotho signalling pathway which mediates phosphorylation of NHERF1. FGF23 decreases phosphate absorption through activation of the ERK1/2-SGK1 signalling pathway and phosphorylation of NHERF1 [237,242,248]. As for PTH, phosphorylation of Ser 290 is proposed as a central event [11,93]. FRS2 Fibroblast growth factor (FGF) receptor substrate 2, GRB2 Growth factor receptor-bound protein 2, SOS1 Son of sevenless homolog 1 (SOS Ras/Rac Guanine Nucleotide Exchange Factor 1), SGK1 Serum/Glucocorticoid-Regulated Kinase 1
Paper: The Intricacies of Renal Phosphate Reabsorption—An Overview. Valerie Walker, et al. Int J Mol Sci. 2024 May;25(9). PMC11083860, F8
Pathway figure: FGF23/FGFR1cAklotho signalling pathway which mediates phosphorylation of NHERF1
